Reaction: N,N-Dimethyl-4-nitrosoaniline + 4-Methylheptan-3-ol <-> 4-(Hydroxylamino)-N,N-dimethylaniline + 4-Methylheptan-3-one (SABIO-RK)

Rhodococcus erythropolis: NDMA-dependent alcohol dehydrogenase (EC 1.1.99.36).
  - 4-Methylheptan-3-ol + N,N-Dimethyl-4-nitrosoaniline => 4-(Hydroxylamino)-N,N-dimethylaniline + 4-Methylheptan-3-one; rate law Allosteric feedback inhibition; pH 7, 20 °C; Vmax/Km(4-Methylheptan-3-ol) 35 s^-1 g^-1, Vmax 9.667e-06 mol s^-1 g^-1, concentration(N,N-Dimethyl-4-nitrosoaniline) 2.8e-05 M, concentration(4-Methylheptan-3-ol) 1e-06 to 0.2 M, Km(4-Methylheptan-3-ol) 0.00028 M